Organism: Rattus norvegicus
Source: PhosphoSitePlus kinase-substrate dataset
Notation: residue and position, then seven residues on each side, with modifiable residues in lower case

Substrates (4):
- Dlg4 (discs large MAGUK scaffold protein 4): Y533 VTQMEVHyARPIIIL in Guanylate_kin (in vivo, human kinase)
- Nfat5 (nuclear factor of activated T-cells 5): Y160 PKRHTVLyISPPPED (in vivo and in vitro, human kinase)
- Prkcd (protein kinase C, delta): Y155 IKQAKIHyIKNHEFI (in vivo, human kinase)
- Sorbs3 (sorbin and SH3 domain containing 3): Y127 QHPDPAWyQTWPGPG (in vivo and in vitro, human kinase)

Kinase: Abl1 (ABL proto-oncogene 1, non-receptor tyrosine kinase)
